GRK4: pathway-derived functional interactions
Reactome functional interaction network. Organism: Homo sapiens.

- GRK4 acts on [activation] GNAS, GNGT1.
- GRK4 acts on [catalysis] ADORA3, ADRA2B, ADRA2C, ADRB1, ADRB2, ADRB3, CHRM2, CHRM4, DRD2, DRD4, GRM2, GRM3, GRM4, GRM6, GRM7, GRM8, HRH2, HTR1A, HTR1B, HTR1D, HTR1E, HTR1F, HTR4, HTR5A, HTR6, HTR7, OPRD1, OPRK1, OPRL1, OPRM1, SSTR1, SSTR2, SSTR3, SSTR4, SSTR5.
- GRK4 acts on and is inhibited (-) by [catalysis, inhibition] RHO.
- GRK4 is inhibited by (-) [inhibition] GRK1, RCVRN, SAG.